gedatolisib
Type: synthetic organic, approved drug

Targets:
1. mechanistic target of rapamycin kinase [MTOR] (inhibitor, inhibition; pIC50 8.8; human; PMID 20166697)
2. phosphatidylinositol-4,5-bisphosphate 3-kinase catalytic subunit alpha [PIK3CA] (inhibitor, inhibition; pIC50 9.4; human; PMID 20166697)